Pathway: lipopolysaccharide biosynthesis
Organism: Nitrobacter winogradskyi (strain ATCC 25391 / DSM 10237 / CIP 104748 / NCIMB 11846 / Nb-255)

Class: Bacterial outer membrane biogenesis

Member: 2-dehydro-3-deoxyphosphooctonate aldolase, gene kdsA (Nwi_1831), UniProt Q3SRK0, EC 2.5.1.55
  D-arabinose 5-phosphate + phosphoenolpyruvate + H2O = 3-deoxy-alpha-D-manno-2-octulosonate-8-phosphate + phosphate [RHEA:14053]
  Location: Cytoplasm
  Evidence for the pathway: by sequence model
Member: 3-deoxy-manno-octulosonate cytidylyltransferase, gene kdsB (Nwi_0286), UniProt Q3SVY8, EC 2.7.7.38
  3-deoxy-alpha-D-manno-oct-2-ulosonate + CTP = CMP-3-deoxy-beta-D-manno-octulosonate + diphosphate [RHEA:23448]
  Location: Cytoplasm
  Function: Activates KDO (a required 8-carbon sugar) for incorporation into bacterial lipopolysaccharide in Gram-negative bacteria.
  Evidence for the pathway: by sequence model
